Pathway figure: Proanthocyanidins Protect Against Cadmium-Induced Diabetic Nephropathy Through p38 MAPK and Keap1/Nrf2 Signaling Pathways
Paper: Proanthocyanidins Protect Against Cadmium-Induced Diabetic Nephropathy Through p38 MAPK and Keap1/Nrf2 Signaling Pathways. Pin Gong, et al. Front Pharmacol. 2021;12:801048. PMC8762225, F7

Caption: Possible mechanism involved in the pathogenesis of DN and protective effect of OPC. (A) The combination of Cd and HFSD can induce the increase of oxidative stress, which activate the expression of p38 MAPK pathway, moreover, block the effect of Nrf2/Keap1 pathway. (B) The treatment of OPC can downregulate the expression of p38 MAPK pathway and activate Nrf2/Keap1pathway to exert its protective effect against the progressive of DN.
